EC 3.3.2.10: soluble epoxide hydrolase (BRENDA) (part 19 of 26)

Function:
- cardioprotective roles of sEH inhibition in myocardial ischemia-reperfusion injury; Homo sapiens, Mus musculus [Qiu 2011]
- catalytically important and highly conserved amino acids are Asp331, Tyr379, Tyr460, Asp496 and His524. Proposed active site of Danio rerio sEH based on homology structural modelling; Danio rerio [Woo 2012b]
- enzyme inhibition protects against ischemic stroke, mechanism and cytoprotective, anti-inflammatory, and other effects, overview; Mus musculus, Homo sapiens [Iliff 2009]
- evaluation of different epoxide hydrolase (EH) enzymes in the hydrolysis of skin-relevant fatty acid epoxides and comparison to the products to those of acid-catalyzed hydrolysis; Homo sapiens, Mus musculus [Yamanashi 2018]
- inhibition of sEH leads to an increase in epoxyeicosatrienoic acids resulting in the potentiation of their anti-inflammatory and vasodilatory effects; Rattus norvegicus [Eldrup 2010]
- inhibition of soluble epoxide hydrolase attenuated atherosclerosis, abdominal aortic aneurysm formation, and dyslipidemia; Mus musculus [Zhang 2009a]
- inhibition of soluble epoxide hydrolase enhances the anti-inflammatory effects of aspirin and 5-lipoxygenase activation protein inhibitor in a murine model, detailed overview; Mus musculus [Liu 2010]
- sEh inhibition reduces inflammation. In several mouse models, sEH inhibition reduces atherosclerosis and aortic aneurysm formation. The anti-proliferative effect of urea-based sEH inhibitors is probably caused by PPARa activation and consecutive inhibition of cyclin D1 expression. And sEH inhibition affects renal fucntions, overview; Mammalia [Revermann 2010b]
- the enzyme is bifunctional possessing C-terminal epoxide hydrolase and N-terminal phosphatase activities; Homo sapiens [Butov 2017b]
- treatment with sEH inhibitors reduces blood pressure in several animal models of hypertension; Mus musculus, Rattus norvegicus [Wang 2010]
- evolution (the structure of sEH from Danio rerio is compared to sEHs from mammalia, most of EHs possess the catalytic triad consisting of an acidic nucleophile and a basic charge relay system, two tyrosine residues in the cap domain and the characteristic oxyanion hole are also highly conserved); Danio rerio [Woo 2012b]
- malfunction (acute hypoxic vasoconstriction in sEH-/- mice is insensitive to sEH inhibition but inhibited by the epoxyeicosatrienoic acid antagonist, and chronic hypoxia induces an exaggerated pulmonary vascular remodelling. In wild-type mice, chronic sEH inhibition increases serum epoxyeicosatrienoic acid levels but fails to affect acute hypoxic vasoconstriction, right ventricle weight, pulmonary artery muscularization, or voluntary running distance); Mus musculus [Keserue 2010]
- malfunction (administration of an sEH inhibitor significantly attenuates LPS-mediated induction of hepatic COX-2 expression and circulating PGE2 levels in mice. Inhibition of sEH-mediated EET hydrolysis has also significantly reduced cerebral infarct volume in rodents after middle cerebral artery occlusion. sEHI treatment downregulates proinflammatory gene expression in the aorta and circulating levels in serum, and reduces inflammatory cell infiltration into the vascular wall); Mus musculus [Deng 2010]
- malfunction (association of sEH gene Ephx2 polymorphisms with increased risk of atherosclerosis and cardiovascular diseases, role of epoxyeicosatrienoic acids, EETs, and sEH in the pathogenesis of atherosclerosis, overview); Mus musculus, Homo sapiens, Rattus norvegicus [Wang 2010]
- malfunction (beneficial effects of several potent soluble epoxide hydrolase inhibitors in cardiac hypertrophy); Mus musculus [Li 2009]
- malfunction (blood flow during middle cerebral artery occlusion is higher and infarct size is smaller in wild-type female compared with male mice, overview. Sex differences in cerebral blood flow and ischemic damage are abolished after ovariectomy and are absent in sEH knockout mice); Mus musculus [Zhang 2009b]
- malfunction (deletion of sEH decreases expression of HMG-CoA reductase, fatty acid synthase, and low density lipoprotein receptor. Sterol regulatory element binding proteins (SREBPs) regulate the expression of all three enzymes and SREBP activation is attenuated in the absence of sEH. The effect is attributed to the AMPK-activated protein kinase (AMPK) which is activated in the absence of sEH. Livers from wild-type versus sEH-/- littermates contain significantly higher levels of the sEH substrate 12,13-epoxyoctadecenoic acid, which elicits dAMPK activation, while the corresponding sEH product is inactive. Thus, AMPK activation and subsequent inhibition of SREBP can account for the altered expression of lipid metabolizing enzymes in sEH-/- mice); Mus musculus [Mangels 2016]
- malfunction (diabetes is one of the main factors responsible for end-stage renal disease caused by impaired endothelium); Homo sapiens, Mus musculus [Oguro 2009b]
- malfunction (enzyme knockdown in zebrafish causes defects in the caudal vein plexus); Danio rerio [Froemel 2012]
- malfunction (enzyme knockout mice are more susceptible to seizures than wild type mice); Mus musculus [Hung 2015]
- malfunction (enzyme single nucleotide polymorphisms are associated with cardiovascular disease); Homo sapiens [Harris 2013]
- malfunction (in vivo, streptozotocin-induced diabetes results in the tyrosine nitration of the sEH in murine lungs and a significant decrease in its activity. Inhibition of sEH has beneficial effects on vascular inflammation and hypertension); Mus musculus [Barbosa-Sicard 2009]
- malfunction (inhibition of sEH has beneficial effects on vascular inflammation and hypertension); Homo sapiens [Barbosa-Sicard 2009]
- malfunction (polymorphimsm in gene EPHX2 are associated with ischemic stroke risk. sEH inhibition and gene deletion reduce infarct size after focal cerebral ischemia in mice); Mus musculus, Homo sapiens, Rattus norvegicus [Iliff 2009]
- malfunction (sEH expression is absent in samples from patients with pulmonary hypertension. As sEH inhibitors do not promote the development of pulmonary hypertension it seems likely that the N-terminal lipid phosphatase may play a role in the development of this disease); Homo sapiens [Keserue 2010]
- malfunction (sEH inhibitor treatment is effectively preventing pressure overload- and angiotensin II-induced cardiac hypertrophy and reverses the pre-established cardiac hypertrophy caused by chronic pressure overload, overview); Homo sapiens [Qiu 2011]
- malfunction (sEH knockout and its inhibition prevent hyperglycemia in diabetes, and sEH knockoit also enhances islet GSIS through the amplifying pathway and decreases islet cell apoptosis in diabetes, overview); Mus musculus [Luo 2010]
- malfunction (soluble epoxide hydrolase deficiency attenuates neointima formation in the femoral cuff model of hyperlipidemic mice); Mus musculus [Revermann 2010a]
- malfunction (the enzyme and vascular remodeling are associated with cardiovascular disease. Inhibition of SEH prevents smooth muscle cell proliferation in vitro and affects vascular remodeling in vivo, but induces cell proliferation in the left carotid of spontaneously hypertensive stroke-prone rats); Rattus norvegicus [Simpkins 2010]
- malfunction (the increased epoxyeicosatrienoic acid bioavailability, as a function of deficiency/inhibition of soluble epoxide hydrolase, potentiates vasodilator responses that counteract pressure-induced vasoconstriction to lower blood pressure); Mus musculus [Sun 2014]
- malfunction (treatment of apolipoprotein E-deficient mice with sEH inhibitors significantly attenuates atherosclerosis development and abdominal aortic aneurysm formation); Mus musculus [Qiu 2011]
- metabolism (epoxide hydrolases comprise a family of enzymes important in detoxification and conversion of lipid signaling molecules, namely epoxyeicosatrienoic acids. Soluble epoxide hydrolase mediates the bulk of the cerebral epoxyeicosatrienoic acid metabolism, overview); Mus musculus [Marowsky 2009]
- metabolism (overview of CYP epoxygenase pathway metabolism involving sEH); Mus musculus, Homo sapiens [Deng 2010]
- metabolism (soluble epoxide hydrolase is a key enzyme in the metabolism of vasodilator eicosanoids called epoxyeicosatrienoic acids, EETs); Mus musculus [Zhang 2009b]
- metabolism (soluble epoxide hydrolase is the major enzyme responsible for the metabolism and inactivation of epoxyeicosatrienoic acids, EETs); Mus musculus [Bianco 2009]
- metabolism (the enzyme is involved in the arachidonate cascade, pathways overview); Homo sapiens [Imig 2009]
- physiological function (activities of EPHX2 and EPHX3 in production of the linoleate triols detected as end products of the 12R-LOX pathway in the epidermis and functioning in formation of the mammalian water permeability barrier); Homo sapiens [Yamanashi 2018]
- physiological function (activities of EPHX2 and EPHX3 in production of the linoleate triols detected as end products of the 12R-lipoxygenase pathway in the epidermis and functioning in formation of the mammalian water permeability barrier); Homo sapiens, Mus musculus [Yamanashi 2018]
- physiological function (conversion of epoxyeicosatrienoic acids to their corresponding diols, dihydroxyeicosatrienoic acids, DHETS, by sEH is responsible for decreasing EET levels and thereby diminishing their beneficial cardiovascular properties, detailed overview); Homo sapiens [Imig 2009]
- physiological function (hepoxilin hydrolase activity is abolished in liver preparations from sEH-/- mice, and liver homogenates of sEH-/- mice show elevated basal levels of hepoxilins but lowered levels of trioxilins compared with wild-type animals); Mus musculus [Cronin 2011]
- physiological function (mammalian soluble epoxide hydrolase (sEH) is involved in mediating the metabolism of the endogenous lipid epoxides such as epoxyeicosatrienoic acids (EETs) that are derived from arachidonic acid. The sEH converts epoxide-containing substrates into the corresponding more polar and less potent vicinal diols. EETs are vasodilation mediators through the activation of the Ca2+-activated K+-channels in endothelial cells which benefit many renal and cardiovascular diseases. EETs are reported to be involved in the cell angiogenesis and proliferation which may offer a protective role in ischemic and reperfusion injury. Furthermore, the EETs are anti-inflammatory mediators in endothelial cells by inhibiting the expression of the proatherogenic mediator vascular cell adhesion molecule-1 that is induced by tumor necrosis factor-alpha (TNF-alpha). In addition, EETs suppress the NF-kappaB-mediated expression of cytokines by activating PPARgamma); Rattus norvegicus [Liu 2015]
- physiological function (mammalian soluble epoxide hydrolase (sEH) is involved in mediating the metabolism of the endogenous lipids epoxides such as epoxyeicosatrienoic acids (EETs) that are derived from arachidonic acid. The sEH converts epoxide-containing substrates into the corresponding more polar and less potent vicinal diols. EETs are vasodilation mediators through the activation of the Ca2+-activated K+-channels in endothelial cells which benefit many renal and cardiovascular diseases. EETs are reported to be involved in the cell angiogenesis and proliferation which may offer a protective role in ischemic and reperfusion injury. Furthermore, the EETs are anti-inflammatory mediators in endothelial cells by inhibiting the expression of the proatherogenic mediator vascular cell adhesion molecule-1 that is induced by tumor necrosis factor-alpha (TNF-alpha). In addition, EETs suppress the NF-kappaB-mediated expression of cytokines by activating PPARgamma); Mus musculus, Homo sapiens [Liu 2015]
- physiological function (sEH is a xenobiotic-metabolizing enzyme that metabolizes epoxides to produce vicinal diols. Epoxyeicosatrienoic acids are substrates of sEH and have important roles in renal function such as ion transport and the proliferation of cells and the action of epoxyeicosatrienoic acids is important for maintaining renal and vascular homeostasis); Homo sapiens, Mus musculus [Oguro 2009b]
- physiological function (sEH is an enzyme involved in the metabolism of endogenous inflammatory and antiapoptotic mediators); Mus musculus [Luo 2010]
- physiological function (sEH is not essentially involved in the metabolization and clearance of carcinogenic xenobiotics. But sEH is involved in inflammation); Mammalia [Revermann 2010b]
- physiological function (sEH is responsible for renal protection with DOCA-salt hypertension); Mus musculus [Manhiani 2009]
- physiological function (sEH plays an important role in the physiology of cells including proliferation. The epoxide hydrolase and phosphatase domains of sEH have different biological functions); Homo sapiens [Oguro 2009a]
- physiological function (soluble epoxide hydrolase activity determines the severity of ischemia-reperfusion injury in kidney); Mus musculus [Lee 2012]
- physiological function (soluble epoxide hydrolase is a key enzyme in the metabolic conversion and degradation of P450 eicosanoids called epoxyeicosatrienoic acids, EETs); Mus musculus, Homo sapiens, Rattus norvegicus [Iliff 2009]
- physiological function (soluble epoxide hydrolase is a key enzyme in the metabolism of vasodilator eicosanoids called epoxyeicosatrienoic acids, EETs, and is sexually dimorphic and suppressed by estrogen); Mus musculus [Zhang 2009b]
- physiological function (soluble epoxide hydrolase is a key enzyme involved in the metabolism of epoxy fatty acid mediators such as epoxyeicosatrienoic acids with emerging roles in the regulations of hypertension and inflammation); Homo sapiens [Nishi 2010]
- physiological function (soluble epoxide hydrolase is the major enzyme responsible for the metabolism and inactivation of epoxyeicosatrienoic acids, EETs. In the central nervous system, EETs are thought to play a role in the regulation of local blood flow, protection from ischemic injury, inhibition of inflammation, the release of peptide hormones and modulation of fever); Mus musculus [Bianco 2009]
- physiological function (soluble epoxide hydrolase regulates hematopoietic progenitor cell function via generation of fatty acid diols); Danio rerio [Froemel 2012]
- physiological function (the enzyme plays an important role in the generation of epilepsy); Mus musculus [Hung 2015]
- physiological function (the human soluble Epoxide Hydrolase (hsEH) is an enzyme involved in the hydrolysis of endogenous anti-inflammatory and cardio-protective signalling mediators known as epoxyeicosatrienoic acids (EETs). EETs' conversion into the corresponding diols by hsEH generates non-bioactive molecules, thereby the enzyme inhibition is be expected to enhance the EETs bioavailability, and their beneficial properties); Homo sapiens [Abis 2019]
- physiological function (the role of the C-terminal (epoxide hydrolase) domain is confirmed by its participation in the metabolism of epoxy fatty acids to vicinal diols that are endogenous mediators of various undesirable physiological processes. Inhibition of sEH is efficient in inflammatory and neuropathic pains); Homo sapiens [Butov 2017b]
- physiological function (through its metabolism of the epoxyeicosatrienoic acids and other lipid mediators, the enzyme contributes to the regulation of vascular tone, nociception, angiogenesis and the inflammatory response. The enzyme plays a role in either the initiation of corpus luteum formation, and/or in the regression of the structure. The enzyme is implicated in the pathology of pulmonary hypertension); Homo sapiens [Harris 2013]
- physiological function (transgenic enzyme expression in endothelium results in impaired endothelium-dependent vasodilation in the cerebral circulation. Females are more susceptible to enhanced ischemic damage as a result of increased endothelial soluble epoxide hydrolase than males, especially in end-arteriolar striatal region); Homo sapiens [Zhang 2013]

Expression:
- down-regulated (high glucose and high concentration of reactive oxygen species suppresses sEH mRNA and protein expression in Hep-3B cells. Inhibition of NADPH oxidase inhibits the decrease in sEH by high glucose and the addition of hydrogen peroxide to Hep3B cells suppresses the expression of sEH); Homo sapiens [Oguro 2009b]
- down-regulated (high glucose levels suppress sEH expression in diabetic mouse liver, which is reversible by insulin); Mus musculus [Oguro 2009b]
- down-regulated (relative expression of sEH is lower at both the mRNAand protein levels in HepG2 cells than in other cells with the same amount of total RNA or protein loaded. Transcription factor SP-1 is involved in the decrease in the transcription of sEH as a result of DNA methylation in HepG2 cells, which might contribute to epigenetic mechanism-induced carcinogenesis in hepatocytes); Homo sapiens [Zhang 2010]
- down-regulated (sEH is suppressed by estrogen); Mus musculus [Zhang 2009b]
- down-regulated (there is a significant reduction in protein expression in renal and liver malignant neoplasms compared to healthy tissue); Homo sapiens [Harris 2013]
- up-regulated (enzyme expression increases 3-28 days after pilocarpine-induced status epilepticus); Mus musculus [Hung 2015]
- up-regulated (enzyme expression is increased in patients with glomerulonephritis); Homo sapiens [Wang 2013]
- up-regulated (homocysteine significantly upregulates enzyme mRNA expression. PPARgamma activation is linked to enzyme expression in human endothelial cells. Angiotensin-II treatment of HUVECs results in an over 2fold increase in mRNA expression); Homo sapiens [Harris 2013]
- up-regulated (pharmacological induction of sEH by exposure to peroxisome-proliferating activated receptor alpha ligands like clofibrate, tiadenol, or acetylsalicylic acid); Homo sapiens [Qiu 2011]
- up-regulated (sEH is synthesized in adipocytes and expression levels increase upon differentiation of 3T3-L1 preadipocytes. Peroxisome proliferator-activated receptor gamma agonists increase the expression of sEH in mature 3T3-L1 adipocytes in vitro and in adipose tissue in vivo); Mus musculus [De Taeye 2010]

Localisation:
- highest level found in smooth endoplasmic reticulum, lower levels observed in rough endoplasmic reticulum, Golgi apparatus, nuclear membrane and plasma membrane. The enzyme is synthesized in membrane-bound polysomes and inserted cotranslationally into the endoplasmic reticulum; Mus musculus, Homo sapiens, Rattus norvegicus, Oryctolagus cuniculus, Macaca mulatta [Wixtrom 1985]
- human sEH subcellular localization is tissue dependent, not detectable in mitochondria or nucleus; Homo sapiens [Enayetallah 2006b]
- subcellular localization analysis; Mus musculus, Rattus norvegicus [Mullen 1999]
- tissue-specific subcellular localization analysis; Homo sapiens [Enayetallah 2006b]
- cytoplasm; Oryctolagus cuniculus [Waechter 1982]
- cytosol; Cavia porcellus, Mus musculus, Rattus norvegicus, Homo sapiens, Glycine max, Solanum tuberosum, Gallus gallus, Vicia sativa, Sus scrofa, Triticum aestivum, Oryctolagus cuniculus, Spinacia oleracea, Zea mays, Nicotiana tabacum, Arabidopsis thaliana, Brassica napus, Ricinus communis, Mesocricetus auratus, Equus caballus, Apium graveolens, Macaca mulatta, Oryza sativa, Oncorhynchus mykiss, Ananas comosus, Oryzias latipes, Papio sp., Euphorbia lagascae, Citrus jambhiri, Malus pumila, Pimephales promelas, Stenotomus chrysops, Canis lupus familiaris [Ota 1980, Wang 1982, Gill 1983, Meijer 1985a, Prestwich 1985, Meijer 1985b, Hammock 1986, Wixtrom 1988, Schladt 1988a, Schladt 1988b, Miki 1989, Blee 1992, Halarnkar 1992, Nourooz-Zadeh 1992, Dietze 1990, Thomas 1990, DuTeaux 2004, Morisseau 2005, Dietze 1991, Yu 2000, Dietze 1993a, Dietze 1993b, Haeggstroem 1986, Enayetallah 2006b, Stapleton 1994]
- cytosol; further papers [Harris 2006, Cronin 2003, Newman 2005, Draper 1999, Decker 2009, Morisseau 2008, Luria 2009, Qiu 2011, Tsai 2010, Barbosa-Sicard 2009, Harris 2013, Lee 2017, Liu 2015, Liu 2019, Yamanashi 2018, Mangels 2016]
- cytosol (recombinant wild-type enzyme and some recombinant modified enzymes in V79 cells); Rattus norvegicus [Mullen 1999]

References:
[Wixtrom 1985] Wixtrom, R.N.; Hammock, B.D. Membrane-bound and soluble-fraction epoxide hydrolases (1985), Biochem. Pharmacol. Toxicol., 1, 1-93.
[Ota 1980] Ota, K.; Hammock, B.D. Cytosolic and microsomal epoxide hydrolases: differential properties in mammalian liver (1980), Science, 207, 1479-1481.
[Waechter 1982] Waechter, F.; Merdes, M.; Bieri, F.; Staeubli, W.; Bentley, P. Purification and characterization of a soluble epoxide hydrolase from rabbit liver (1982), Eur. J. Biochem., 125, 457-461.
[Wang 1982] Wang, P.; Meijer, J.; Guengerich, F.P. Purification of human liver cytosolic epoxide hydrolase and comparison to the microsomal enzyme (1982), Biochemistry, 21, 5769-5776.
[Gill 1983] Gill, S.S. Purification of mouse liver cytosolic epoxide hydrolase (1983), Biochem. Biophys. Res. Commun., 112, 763-769.
[Meijer 1985a] Meijer, J.; Depierre, J.W. Properties of cytosolic epoxide hydrolase purified from the liver of untreated and clofibrate-treated mice. Purification procedure and physiochemical characterization of the pure enzymes (1985), Eur. J. Biochem., 148, 421-430.
[Prestwich 1985] Prestwich, G.D.; Hammock, B.D. Rapid purification of cytosolic epoxide hydrolase from normal and clofibrate-treated animals by affinity chromatography (1985), Proc. Natl. Acad. Sci. USA, 82, 1663-1667.
[Meijer 1985b] Meijer, J.; Depierre, J.W. Properties of cytosolic epoxide hydrolase purified from the liver of untreated and clofibrate-treated mice. Characterization of optimal assay conditions, substrate specificity and effects of modulators on the catalytic activity (1985), Eur. J. Biochem., 150, 7-16.
[Hammock 1986] Hammock, B.D.; Prestwich, G.D.; Loury, D.N.; Cheung, P.Y.K.; Eng, W.S.; Park, S.K.; Moody, D.E.; Silva, M.H.; Wixtrom, R.N. Comparison of crude and affinity purified cytosolic epoxide hydrolases from hepatic tissue of control and clofibrate-fed mice (1986), Arch. Biochem. Biophys., 244, 292-309.
[Wixtrom 1988] Wixtrom, R.N.; Silva, M.H.; Hammock, B.D. Affinity purification of cytosolic epoxide hydrolase using derivatized epoxy-activated Sepharose gels (1988), Anal. Biochem., 169, 71-80.
[Schladt 1988a] Schladt, L.; Hartman, R.; Woerner, W.; Thomas, H.; Oesch, F. Purification and characterization of rat-liver cytosolic epoxide hydrolase (1988), Eur. J. Biochem., 176, 31-37.
[Schladt 1988b] Schladt, L.; Thomas, H.; Hartmann, R.; Oesch, F. Human liver cytosolic epoxide hydrolases (1988), Eur. J. Biochem., 176, 715-723.
[Miki 1989] Miki, I.; Shimizu, T.; Seyama, Y.; Kitamura, S.; Yamaguchi, K.; Sano, H.; Ueno, H.; Hiratsuka, A.; Watanabe, T. Enzymic conversion of 11,12-leukotriene A4 to 11,12-dihydroxy-5,14-cis-7,9-trans-eicosatetraenoic acid. Purification of an epoxide hydrolase from the guinea pig liver cytosol (1989), J. Biol. Chem., 264, 5799-5805.
[Blee 1992] Blee, E.; Schuber, F. Occurence of fatty acid epoxide hydrolases in soybean (Glycine max) (1992), Biochem. J., 282, 711-714.
[Halarnkar 1992] Halarnkar, P.P.; Nourooz-Zadeh, J.; Kuwano, E.; Jones, A.D.; Hammock, B.D. Formation of cyclic products from the diepoxide of long-chain fatty esters by cytosolic epoxide hydrolase (1992), Arch. Biochem. Biophys., 294, 586-593.
[Nourooz-Zadeh 1992] Nourooz-Zadeh, J.; Winder, B.S.; Dietze, E.C.; Giometti, C.S.; Tollaksen, S.L.; Hammock, B.D. Biochemical characterization of a variant form of cytosolic epoxide hydrolase induced by parental exposure to N-ethyl-N-nitrosurea (1992), Comp. Biochem. Physiol. C, 103, 207-214.
[Dietze 1990] Dietze, E.C.; Magdalou, J.; Hammock, B.D. Human and murine cytosolic epoxide hydrolase: Physical and structural properties (1990), Int. J. Biochem., 22, 461-470.
[Thomas 1990] Thomas, H.; Schladt, L.; Doehmer, J.; Knehr, M.; Oesch, F. Rat and human liver cytosolic epoxide hydrolases: evidence for multiple forms at the level of protein and mRNA (1990), Environ. Health Perspect., 88, 49-55.
[DuTeaux 2004] DuTeaux, S.B.; Newman, J.W.; Morisseau, C.; Fairbairn, E.A.; Jelks, K.; Hammock, B.D.; Miller, M.G. Epoxide hydrolases in the rat epididymis: possible roles in xenobiotic and endogenous fatty acid metabolism (2004), Toxicol. Sci., 78, 187-195.
[Morisseau 2005] Morisseau, C.; Hammock, B.D. Epoxide hydrolases: mechanisms, inhibitor designs, and biological roles (2005), Annu. Rev. Pharmacol. Toxicol., 45, 311-333.
[Dietze 1991] Dietze, E.C.; Kuwano, E.; Casa, J.; Hammock, B.D. Inhibition of cytosolic epoxide hydrolase by trans-3-phenylglycidols (1991), Biochem. Pharmacol., 42, 1163-1175.
[Yu 2000] Yu, Z.; Xu, F.; Huse, L.M.; Morisseau, C.; Draper, A.J.; Newman, J.W.; Parker, C.; Graham, L.; Engler, M.M.; Hammock, B.D.; Zeldin, D.C.; Kroetz, D.L. Soluble epoxide hydrolase regulates hydrolysis of vasoactive epoxyeicosatrienoic acids (2000), Circ. Res., 87, 992-998.
[Dietze 1993a] Dietze, E.C.; Stephens, J.; Magdalou, J.; Bender, D.M.; Moyer, M.; Fowler, B.; Hammock, B.D. Inhibition of human and murine cytosolic epoxide hydrolase by group-selective reagents (1993), Comp. Biochem. Physiol. B, 104, 299-308.
[Mullen 1999] Mullen, R.T.; Trelease, R.N.; Duerk, H.; Arand.M.; Hammock, B.D.; Oesch, F.; Grant, D.F. Differential subcellular localization of endogenous and transfected soluble epoxide hydrolase in mammalian cells: evidence for isozyme variants (1999), FEBS Lett., 445, 301-305.
[Dietze 1993b] Dietze, E.D.; Kuwano, E.; Hammock, B.D. The interaction of cytosolic epoxide hydrolase with chiral epoxides (1993), Int. J. Biochem., 25, 43-52.
[Haeggstroem 1986] Haeggstroem, J.; Meijer, J.; Radmark, O. Leukotriene A4. Enzymatic conversion into 5,6-dihydroxy-7,9,11,14-eicosatetraenoic acid by mouse liver cytosolic epoxide hydrolase (1986), J. Biol. Chem., 261, 6332-6337.
[Enayetallah 2006b] Enayetallah, A.E.; French, R.A.; Barber, M.; Grant, D.F. Cell-specific subcellular localization of soluble epoxide hydrolase in human tissues (2006), J. Histochem. Cytochem., 54, 329-335.
[Stapleton 1994] Stapleton, A.; Beetham, J.K.; Pinot, F.; Garbarino, J.E.; Rockhold, D.R.; Friedman, M.; Hammock, B.D.; Belknap, W.R. Cloning and expression of soluble epoxide hydrolase from potato (1994), Plant J., 6, 251-258.
[Harris 2006] Harris, T.R.; Morisseau, C.; Walzem, R.L.; Ma, S.J.; Hammock, B.D. The cloning and characterization of a soluble epoxide hydrolase in chicken (2006), Poult. Sci., 85, 278-287.
[Cronin 2003] Cronin, A.; Mowbray, S.; Duerk, H.; Homburg, S.; Fleming, I.; Fisslthaler, B.; Oesch, F.; Arand, M. The N-terminal domain of mammalian soluble epoxide hydrolase is a phosphatase (2003), Proc. Natl. Acad. Sci. USA, 100, 1552-1557.
[Newman 2005] Newman, J.W.; Morisseau, C.; Hammock, B.D. Epoxide hydrolases: their roles and interactions with lipid metabolism (2005), Prog. Lipid Res., 44, 1-51.
[Draper 1999] Draper, A.J.; Hammock, B.D. Inhibition of soluble and microsomal epoxide hydrolase by zinc and other metals (1999), Toxicol. Sci., 52, 26-32.
[Decker 2009] Decker, M.; Arand, M.; Cronin, A. Mammalian epoxide hydrolases in xenobiotic metabolism and signalling (2009), Arch. Toxicol., 83, 297-318.
[Morisseau 2008] Morisseau, C.; Hammock, B.D. Gerry Brooks and epoxide hydrolases: four decades to a pharmaceutical (2008), Pest Manag. Sci., 64, 594-609.
[Luria 2009] Luria, A.; Morisseau, C.; Tsai, H.J.; Yang, J.; Inceoglu, B.; De Taeye, B.; Watkins, S.M.; Wiest, M.M.; German, J.B.; Hammock, B.D. Alteration in plasma testosterone levels in male mice lacking soluble epoxide hydrolase (2009), Am. J. Physiol. Endocrinol. Metab., 297, E375-E383.
[Simpkins 2010] Simpkins, A.N.; Rudic, R.D.; Roy, S.; Tsai, H.J.; Hammock, B.D.; Imig, J.D. Soluble epoxide hydrolase inhibition modulates vascular remodeling (2010), Am. J. Physiol. Heart Circ. Physiol., 298, H795-H806.
[Manhiani 2009] Manhiani, M.; Quigley, J.E.; Knight, S.F.; Tasoobshirazi, S.; Moore, T.; Brands, M.W.; Hammock, B.D.; Imig, J.D. Soluble epoxide hydrolase gene deletion attenuates renal injury and inflammation with DOCA-salt hypertension (2009), Am. J. Physiol. Renal Physiol., 297, F740-F748.
[Zhang 2009a] Zhang, L.N.; Vincelette, J.; Cheng, Y.; Mehra, U.; Chen, D.; Anandan, S.K.; Gless, R.; Webb, H.K.; Wang, Y.X. Inhibition of soluble epoxide hydrolase attenuated atherosclerosis, abdominal aortic aneurysm formation, and dyslipidemia (2009), Arterioscler. Thromb. Vasc. Biol., 29, 1265-1270.
[Revermann 2010a] Revermann, M.; Schloss, M.; Barbosa-Sicard, E.; Mieth, A.; Liebner, S.; Morisseau, C.; Geisslinger, G.; Schermuly, R.T.; Fleming, I.; Hammock, B.D.; Brandes, R.P. Soluble epoxide hydrolase deficiency attenuates neointima formation in the femoral cuff model of hyperlipidemic mice (2010), Arterioscler. Thromb. Vasc. Biol., 30, 909-914.
[Liu 2010] Liu, J.Y.; Yang, J.; Inceoglu, B.; Qiu, H.; Ulu, A.; Hwang, S.H.; Chiamvimonvat, N.; Hammock, B.D. Inhibition of soluble epoxide hydrolase enhances the anti-inflammatory effects of aspirin and 5-lipoxygenase activation protein inhibitor in a murine model (2010), Biochem. Pharmacol., 79, 880-887.
[Oguro 2009a] Oguro, A.; Sakamoto, K.; Suzuki, S.; Imaoka, S. Contribution of hydrolase and phosphatase domains in soluble epoxide hydrolase to vascular endothelial growth factor expression and cell growth (2009), Biol. Pharm. Bull., 32, 1962-1967.
[Eldrup 2010] Eldrup, A.B.; Soleymanzadeh, F.; Farrow, N.A.; Kukulka, A.; De Lombaert, S. Optimization of piperidyl-ureas as inhibitors of soluble epoxide hydrolase (2010), Bioorg. Med. Chem. Lett., 20, 571-575.
[Bianco 2009] Bianco, R.A.; Agassandian, K.; Cassell, M.D.; Spector, A.A.; Sigmund, C.D. Characterization of transgenic mice with neuron-specific expression of soluble epoxide hydrolase (2009), Brain Res., 1291, 60-72.
[Keserue 2010] Keserue, B.; Barbosa-Sicard, E.; Schermuly, R.T.; Tanaka, H.; Hammock, B.D.; Weissmann, N.; Fisslthaler, B.; Fleming, I. Hypoxia-induced pulmonary hypertension: comparison of soluble epoxide hydrolase deletion vs. inhibition (2010), Cardiovasc. Res., 85, 232-240.
[Qiu 2011] Qiu, H.; Li, N.; Liu, J.Y.; Harris, T.R.; Hammock, B.D.; Chiamvimonvat, N. Soluble epoxide hydrolase inhibitors and heart failure (2011), Cardiovasc. Ther., 29, 99-111.
[Wang 2010] Wang, Y.X.; Ulu, A.; Zhang, L.N.; Hammock, B. Soluble epoxide hydrolase in atherosclerosis (2010), Curr. Atheroscler. Rep., 12, 174-183.
[Revermann 2010b] Revermann, M. Pharmacological inhibition of the soluble epoxide hydrolase-from mouse to man (2010), Curr. Opin. Pharmacol., 10, 173-178.
[Oguro 2009b] Oguro, A.; Fujita, N.; Imaoka, S. Regulation of soluble epoxide hydrolase (sEH) in mice with diabetes: high glucose suppresses sEH expression (2009), Drug Metab. Pharmacokinet., 24, 438-445.
[Tsai 2010] Tsai, H.J.; Hwang, S.H.; Morisseau, C.; Yang, J.; Jones, P.D.; Kasagami, T.; Kim, I.H.; Hammock, B.D. Pharmacokinetic screening of soluble epoxide hydrolase inhibitors in dogs (2010), Eur. J. Pharm. Sci., 40, 222-238.
[Iliff 2009] Iliff, J.J.; Alkayed, N.J. Soluble epoxide hydrolase inhibition: targeting multiple mechanisms of ischemic brain injury with a single agent (2009), Future Neurol., 4, 179-199.
[Barbosa-Sicard 2009] Barbosa-Sicard, E.; Froemel, T.; Keserue, B.; Brandes, R.P.; Morisseau, C.; Hammock, B.D.; Braun, T.; Krueger, M.; Fleming, I. Inhibition of the soluble epoxide hydrolase by tyrosine nitration (2009), J. Biol. Chem., 284, 28156-28163.
[Zhang 2009b] Zhang, W.; Iliff, J.J.; Campbell, C.J.; Wang, R.K.; Hurn, P.D.; Alkayed, N.J. Role of soluble epoxide hydrolase in the sex-specific vascular response to cerebral ischemia (2009), J. Cereb. Blood Flow Metab., 29, 1475-1481.
[Li 2009] Li, N.; Liu, J.Y.; Timofeyev, V.; Qiu, H.; Hwang, S.H.; Tuteja, D.; Lu, L.; Yang, J.; Mochida, H.; Low, R.; Hammock, B.D.; Chiamvimonvat, N. Beneficial effects of soluble epoxide hydrolase inhibitors in myocardial infarction model: Insight gained using metabolomic approaches (2009), J. Mol. Cell. Cardiol., 47, 835-845.
[Deng 2010] Deng, Y.; Theken, K.N.; Lee, C.R. Cytochrome P450 epoxygenases, soluble epoxide hydrolase, and the regulation of cardiovascular inflammation (2010), J. Mol. Cell. Cardiol., 48, 331-341.
[Luo 2010] Luo, P.; Chang, H.H.; Zhou, Y.; Zhang, S.; Hwang, S.H.; Morisseau, C.; Wang, C.Y.; Inscho, E.W.; Hammock, B.D.; Wang, M.H. Inhibition or deletion of soluble epoxide hydrolase prevents hyperglycemia, promotes insulin secretion, and reduces islet apoptosis (2010), J. Pharmacol. Exp. Ther., 334, 430-438.
[Imig 2009] Imig, J.D.; Hammock, B.D. Soluble epoxide hydrolase as a therapeutic target for cardiovascular diseases (2009), Nat. Rev. Drug Discov., 8, 794-805.
[Marowsky 2009] Marowsky, A.; Burgener, J.; Falck, J.R.; Fritschy, J.M.; Arand, M. Distribution of soluble and microsomal epoxide hydrolase in the mouse brain and its contribution to cerebral epoxyeicosatrienoic acid metabolism (2009), Neuroscience, 163, 646-661.
[Nishi 2010] Nishi, K.; Kim, I.H.; Ma, S.J. Expression of the human soluble epoxide hydrolase in Escherichia coli by auto-induction for the study of high-throughput inhibition assays (2010), Protein Expr. Purif., 69, 34-38.
[Zhang 2010] Zhang, D.; Ai, D.; Tanaka, H.; Hammock, B.D.; Zhu, Y. DNA methylation of the promoter of soluble epoxide hydrolase silences its expression by an SP-1-dependent mechanism (2010), Biochim. Biophys. Acta, 1799, 659-667.
[Cronin 2011] Cronin, A.; Decker, M.; Arand, M. Mammalian soluble epoxide hydrolase is identical to liver hepoxilin hydrolase (2011), J. Lipid Res., 52, 712-719.
[De Taeye 2010] De Taeye, B.; Morisseau, C.; Coyle, J.; Covington, J.; Luria, A.; Yang, J.; Murphy, S.; Friedman, D.; Hammock, B.; Vaughan, D. Expression and regulation of soluble epoxide hydrolase in adipose tissue (2010), Obesity (Silver Spring), 18, 489-498.
[Sun 2014] Sun, D.; Cuevas, A.J.; Gotlinger, K.; Hwang, S.H.; Hammock, B.D.; Schwartzman, M.L.; Huang, A. Soluble epoxide hydrolase-dependent regulation of myogenic response and blood pressure (2014), Am. J. Physiol. Heart Circ. Physiol., 306, H1146-H1153.
[Wang 2013] Wang, Q.; Pang, W.; Cui, Z.; Shi, J.; Liu, Y.; Liu, B.; Zhou, Y.; Guan, Y.; Hammock, B.D.; Wang, Y.; Zhu, Y. Upregulation of soluble epoxide hydrolase in proximal tubular cells mediated proteinuria-induced renal damage (2013), Am. J. Physiol. Renal Physiol., 304, F168-F176.
[Hung 2015] Hung, Y.W.; Hung, S.W.; Wu, Y.C.; Wong, L.K.; Lai, M.T.; Shih, Y.H.; Lee, T.S.; Lin, Y.Y. Soluble epoxide hydrolase activity regulates inflammatory responses and seizure generation in two mouse models of temporal lobe epilepsy (2015), Brain Behav. Immun., 43, 118-129.
[Harris 2013] Harris, T.R.; Hammock, B.D. Soluble epoxide hydrolase: gene structure, expression and deletion (2013), Gene, 526, 61-74.
[Lee 2012] Lee, J.P.; Yang, S.H.; Lee, H.Y.; Kim, B.; Cho, J.Y.; Paik, J.H.; Oh, Y.J.; Kim, D.K.; Lim, C.S.; Kim, Y.S. Soluble epoxide hydrolase activity determines the severity of ischemia-reperfusion injury in kidney (2012), PLoS ONE, 7, e37075.
[Zhang 2013] Zhang, W.; Davis, C.M.; Edin, M.L.; Lee, C.R.; Zeldin, D.C.; Alkayed, N.J. Role of endothelial soluble epoxide hydrolase in cerebrovascular function and ischemic injury (2013), PLoS ONE, 8, e61244.
[Froemel 2012] Froemel, T.; Jungblut, B.; Hu, J.; Trouvain, C.; Barbosa-Sicard, E.; Popp, R.; Liebner, S.; Dimmeler, S.; Hammock, B.D.; Fleming, I. Soluble epoxide hydrolase regulates hematopoietic progenitor cell function via generation of fatty acid diols (2012), Proc. Natl. Acad. Sci. USA, 109, 9995-10000.
[Lee 2017] Lee, K.S.; Henriksen, N.M.; Ng, C.J.; Yang, J.; Jia, W.; Morisseau, C.; Andaya, A.; Gilson, M.K.; Hammock, B.D. Probing the orientation of inhibitor and epoxy-eicosatrienoic acid binding in the active site of soluble epoxide hydrolase (2017), Arch. Biochem. Biophys., 613, 1-11 .
[Liu 2015] Liu, J.Y.; Tsai, H.J.; Morisseau, C.; Lango, J.; Hwang, S.H.; Watanabe, T.; Kim, I.H.; Hammock, B.D. In vitro and in vivo metabolism of N-adamantyl substituted urea-based soluble epoxide hydrolase inhibitors (2015), Biochem. Pharmacol., 98, 718-731 .
[Liu 2019] Liu, Z.B.; Sun, C.P.; Xu, J.X.; Morisseau, C.; Hammock, B.D.; Qiu, F. Phytochemical constituents from Scutellaria baicalensis in soluble epoxide hydrolase inhibition kinetics and interaction mechanism merged with simulations (2019), Int. J. Biol. Macromol., 133, 1187-1193 .
[Woo 2012b] Woo, M.H.;Kim, H.S.; Lee, E.Y. Development and characterization of recombinant whole cells expressing the soluble epoxide hydrolase of Danio rerio and its variant for enantioselective resolution of racemic styrene oxides (2012), J. Ind. Eng. Chem., 18, 384-391 .
[Yamanashi 2018] Yamanashi, H.; Boeglin, W.E.; Morisseau, C.; Davis, R.W.; Sulikowski, G.A.; Hammock, B.D.; Brash, A.R. Catalytic activities of mammalian epoxide hydrolases with cis and trans fatty acid epoxides relevant to skin barrier function (2018), J. Lipid Res., 59, 684-695 .
[Mangels 2016] Mangels, N.; Awwad, K.; Wettenmann, A.; Dos Santos, L.R.; Froemel, T.; Fleming, I. The soluble epoxide hydrolase determines cholesterol homeostasis by regulating AMPK and SREBP activity (2016), Prostaglandins Other Lipid Mediat., 125, 30-39 .
[Abis 2019] Abis, G.; Charles, R.L.; Eaton, P.; Conte, M.R. Expression, purification, and characterisation of human soluble epoxide hydrolase (hsEH) and of its functional C-terminal domain (2019), Protein Expr. Purif., 153, 105-113 .
[Butov 2017b] Butov, G.; Burmistrov, V.; D'yachenko, V. Synthesis and properties of symmetrical N,N-bis(R-adamantan-1-yl)ureas as target-oriented soluble epoxide hydrolase (sEH) inhibitors (2017), Russ. J. Org. Chem., 53, 977-980 .